Reaction: CMP + GT1b (homo sapiens) = GD1b (homo sapiens) + CMP-N-acetyl-beta-neuraminate
Not balanced or not checked.

The same reaction in each source database:
- BiGG: CMP C9H12N3O8P + H+ + GT1b (homo sapiens) = CMP-N-acetylneuraminate + GD1b (homo sapiens)
- BiGG: H+ + CMP C9H12N3O8P + GT1b (homo sapiens) = CMP-N-acetylneuraminate + GD1b (homo sapiens)

Names: Beta-Galactoside Alpha-2, 3-Sialyltransferase; CMP-N-acetylneuraminate-beta-galactosamide-alpha-2,3-sialyltransferase, Golgi apparatus

Source identifiers: BiGG HMR_0844, BiGG ST3GAL23g
MetaNetX MNXR104547
